MNXR159323: 2-lysophosphatidylcholine O-acyl transferase (16:0/14:0)

Reaction: 1-16:0-2-lysophosphatidylcholine + tetradecanoyl-CoA = Phosphatidylcholine(16:0/14:0) + CoA
Not balanced or not checked.
Compounds:
- 1-16:0-2-lysophosphatidylcholine (MNXM1091649; biggM:1agpc160)
- tetradecanoyl-CoA (MNXM1104283; chebi:57385), C35H58N7O17P3S, charge -4, SMILES CCCCCCCCCCCCCC(=O)SCCNC(=O)CCNC(=O)[C@H](O)C(C)(C)COP(=O)([O-])OP(=O)([O-])OC[C@H]1O[C@@H](N2C=NC3=C2N=CN=C3N)[C@H](O)[C@@H]1OP(=O)([O-])[O-]
- Phosphatidylcholine(16:0/14:0) (MNXM1093718; biggM:pc160140)
- CoA (MNXM727276; chebi:57287), C21H32N7O16P3S, charge -4, SMILES CC(C)(COP(=O)([O-])OP(=O)([O-])OC[C@H]1O[C@@H](N2C=NC3=C2N=CN=C3N)[C@H](O)[C@@H]1OP(=O)([O-])[O-])[C@@H](O)C(=O)NCCC(=O)NCCS

The same reaction in each source database:
- BiGG LPCAT_PALM_MYRS_sn2_c (2-lysophosphatidylcholine O-acyl transferase (16:0/14:0)): Coenzyme A + Phosphatidylcholine(16:0/14:0) = Tetradecanoyl-CoA (n-C14:0CoA) + 1-16:0-2-lysophosphatidylcholine
